Pathway figure: Significant pathways identified using Tied Diffusion through Interacting Events method, an approach that can extract the most likely set of interconnectors between two sets of nodes
Paper: Navigating the disease landscape: knowledge representations for contextualizing molecular signatures. Mansoor Saqi, et al. Brief Bioinform. 2019 Mar;20(2):609-623. PMC6556902, Figure 3
Text mining of the figure suggests these Homo sapiens genes: MMP10, TIMP3, NPY, MMP9, HLA-DPB1, CFTR, TIMELESS, HLA-G, ERCC2, HLA-DQB1, ADRB2, VEGFA, CCL11, KIF3A, RAD50, EDN1, CD2AP, CCL2, ADCY2, DNMT1, TGFB1, PARP1, CAMK2D, PDE4D, CAT, HLA-DRB1, ICAM1, SOCS1, IFNA21, TNF, IFNA7, SOD1, IKZF3, IFNA6, JAK3, PDE4B, NOS2, CD14, IFNG, BCL2, OSM, TYK2, TBX21, IFNGR2, IL21, SIGIRR, MYD88, PPP2CA, IRAK3, PRLR, NFKB2, IL13, IL2RA, IL1RAPL1, GH1, IL12A, OSMR, IL18, IRAK1, CSH2, TOLLIP, MPL, IL21R, IL11RA, PRL, CASP8, SLA2, IL23A, IL2, LIFR, CSF2RB, IL7, IL1R1, IL1A, IL18R1, IL10, IL3, IL20, IL36R, CSF3, IL15, IL18RAP, IL23R, THPO, IL16, IL9, CSF2, CASP1, IL1R2, IFNL3, IL33, IL1RN, IL1RAP, IL6ST, IL24

Caption: Significant pathways identified using Tied Diffusion through Interacting Events method, an approach that can extract the most likely set of interconnectors between two sets of nodes. In this example, core asthma genes from DisGeNET and severe differential expression signature were considered in the context of Reactome regulatory pathway network. In both panels, colour intensity indicates weight magnitude assigned by the algorithm. (A) Complete set of all significant genes. Dashed lines indicate undirected edges of ‘component’ type, whereas solid edges show directed interactions; (B) subset of the network relating to the IL1RN gene. Arrow and bar-terminated edge styles show activation and inhibition, respectively.
